Bordbar2011_HumanErythrocyte_MetabolicNetwork (BioModels MODEL1106080000): genome-scale metabolic model of Homo sapiens
Publication: PMID 21749716
This model is from the article:
iAB-RBC-283: A proteomically derived knowledge-base of erythrocyte metabolism that can be used to simulate its physiological and patho-physiological states.
Bordbar A, Jamshidi N, Palsson BO. BMC Syst Biol. 2011 Jul 12;5(1):110. 21749716 ,
The development of high-throughput technologies capable of whole cell measurements of genes, proteins, and metabolites has led to the emergence of systems biology. Integrated analysis of the resulting omic data sets has proved to be hard to achieve. Metabolic network reconstructions enable complex relationships amongst molecular components to be represented formally in a biologically relevant manner while respecting physical constraints. In silico models derived from such reconstructions can then be queried or interrogated through mathematical simulations. Proteomic profiling studies of the mature human erythrocyte have shown more proteins present related to metabolic function than previously thought; however the significance and the causal consequences of these findings have not been explored. RESULTS:
Erythrocyte proteomic data was used to reconstruct the most expansive description of erythrocyte metabolism to date, following extensive manual curation, assessment of the literature, and functional testing. The reconstruction contains 281 enzymes representing functions from glycolysis to cofactor and amino acid metabolism. Such a comprehensive view of erythrocyte metabolism implicates the erythrocyte as a potential biomarker for different diseases as well as a 'cell-based' drug-screening tool. The analysis shows that 94 erythrocyte enzymes are implicated in morbid single nucleotide polymorphisms, representing 142 pathologies. In addition, over 230 FDA-approved and experimental pharmaceuticals have enzymatic targets in the erythrocyte. CONCLUSION:
The advancement of proteomic technologies and increased generation of high-throughput proteomic data have created the need for a means to analyze these data in a coherent manner. Network reconstructions provide a systematic means to integrate and analyze proteomic data in a biologically meaning manner. Analysis of the red cell proteome has revealed an unexpected level of complexity in the functional capabilities of human erythrocyte metabolism.

The model has 469 reactions, 342 metabolites and 346 genes. Metabolites by compartment: cytoplasm 266, extracellular 76.

Subsystems (reactions, genes):
- Exchange and demand reactions: 99, 0
- Transport, Extracellular: 77, 44
- Glycerophospholipid Metabolism: 67, 52
- Inositol Phosphate Metabolism: 40, 9
- Nucleotides: 19, 64
- Diacylglycerol Synthesis: 17, 12
- Glycolysis/Gluconeogenesis: 15, 34
- NAD Metabolism: 11, 7
- Pentose Phosphate Pathway: 10, 12
- Aminosugar Metabolism: 9, 14
- Fructose and Mannose Metabolism: 8, 22
- Vitamin B6 Metabolism: 8, 4
- Heme Biosynthesis: 7, 8
- Pentose and Glucuronate Interconversions: 7, 3
- Galactose metabolism: 6, 11
- Methionine Salvage: 5, 3
- Carnitine shuttle: 5, 2
- Glutathione Metabolism: 5, 14
- Riboflavin Metabolism: 4, 7
- Purine Catabolism: 4, 3
- Urea cycle/amino group metabolism: 4, 4
- Fatty acid activation: 4, 1
- Pyruvate Metabolism: 4, 3
- Thiamine Metabolism: 4, 2
- Salvage Pathway: 3, 2
- Methionine Metabolism: 3, 4
- Heme Degradation: 3, 5
- Tyrosine metabolism: 3, 3
- Citric Acid Cycle: 3, 3
- Arginine and Proline Metabolism: 2, 2
- Glutamate metabolism: 2, 2
- Pyrimidine Biosynthesis: 2, 1
- ROS Detoxification: 1, 1
- Reactions with no subsystem: 1, 0
- Ascorbate and Aldarate Metabolism: 1, 0
- Miscellaneous: 1, 3
- Eicosanoid Metabolism: 1, 1
- Pyrimidine Catabolism: 1, 1
- Phenylalanine metabolism: 1, 1
- Oxidative Phosphorylation: 1, 4
- Starch and Sucrose Metabolism: 1, 1